genipin
organism not stated, Comparative Toxicogenomics Database, MeSH C007834

Genipin results in decreased activity of protein:
- UCP2 (PMID 33689947)
